Specific crosstalk network of each breast cancer subtype
Quantifying Risk Pathway Crosstalk Mediated by miRNA to Screen Precision drugs for Breast Cancer Patients. Yingqi Xu, et al. Genes (Basel). 2019 Sep;10(9):657. PMC6770221, F4

The specific crosstalk network of each breast cancer subtype. The yellow rectangle represents the pathways of the specific crosstalk network. The thickness of edges represents the intensity of crosstalk between pathways; the larger the crosstalk value, the thicker the edge.

Automatic matches of the figure's words to Homo sapiens gene names (unchecked): CXCL13, CXCL5, CXCL12, CXCL14, CXCL1, CXCL2, CXCL3, CXCL8, CXCL6, CXCL11, ERBB2, TMEM43, PPARA, CXCL10, CXCL9, PF4, PPBP, TGFB2, TGFB3, PPARD, PPARG, TGFB1
